Drug: Cefaclor (JP18)
KEGG drug D00256
Also called: Cefaclor anhydrous; Alenfral (TN)

Properties:
* Formula: C15H14ClN3O4S
* Exact mass: 367.0394
* Mol weight: 367.81

Efficacy:
* Antibacterial, Cell wall biosynthesis inhibitor

Targets:
* penicillin binding protein

Pathways of the targets:
* Peptidoglycan biosynthesis (ko00550)

Class:
* Antibacterial
* DG01710  beta-Lactam antibiotic
* DG01714  Cephalosporin skeleton group
* DG01488  Cephem
* DG01775  Second-generation cephalosporin

Classification:
* Anatomical Therapeutic Chemical (ATC) classification > J ANTIINFECTIVES FOR SYSTEMIC USE > J01 ANTIBACTERIALS FOR SYSTEMIC USE > J01D OTHER BETA-LACTAM ANTIBACTERIALS > J01DC Second-generation cephalosporins > J01DC04 Cefaclor
* USP drug classification > Antibacterials > Beta-lactam, Cephalosporins > Cefaclor
* Therapeutic category of drugs in Japan > 6  Agents against pathologic organisms and parasites > 61  Antibiotics > 613  Acting mainly on gram-positive and gram-negative bacteria > 6132  Cephem antibioitics
* Drug groups > Antibacterial > DG01710  beta-Lactam antibiotic > DG01714  Cephalosporin skeleton group > DG01488  Cephem > DG00560  Cefaclor
* Drug groups > Antibacterial > DG01775  Second-generation cephalosporin > DG00560  Cefaclor
* Drug classes > Antibacterial > DG01488  Cephem
* Antimicrobials > Antibacterials > Cell wall biosynthesis inhibitor, beta-lactam > Second-generation cephalosporin
* Drugs listed in the Japanese Pharmacopoeia > Chemicals

Comment:
* Same as: C06877
* Therapeutic category: 6132
* ATC code: J01DC04
* Chemical structure group: DG00560
* Product (DG00560): D00256<JP> D02352<US>

Cross-references:
* CAS: 53994-73-3
* PubChem: 7847322
* PDB-CCD: 8XI[PDBj]
* LigandBox: D00256
* NIKKAJI: J3.196H
